Protein: NUP153 (nucleoporin 153)
Organism: Homo sapiens
Source: PhosphoSitePlus regulatory sites
Protein type: Nuclear export; Nucleoporin
UniProt: P49790

Modified sites with a known effect (2):
- T388 phosphorylation: VYFKPSLtPSGEFRK | domain Nup153 | function: molecular association, regulation | protein binding: KPNB1 (disrupted) | PMID 19767751
- S529 phosphorylation: SPMFKFSsPIVKSTE | domain Nup153 | function: molecular association, regulation | protein binding: KPNB1 (disrupted) | PMID 19767751
